MNXR176103: ermC methylase

Reaction: 2 S-adenosyl-L-homocysteine + 2 H(+) + 23S-rRNA-N6-dimethyladenine2085 = 2 S-adenosyl-L-methionine + adenine2085 in 23S rRNA
Mass and charge balanced.
Compounds:
- S-adenosyl-L-homocysteine (MNXM1102167; chebi:57856), C14H20N6O5S, charge 0, SMILES NC1=NC=NC2=C1N=CN2[C@@H]1O[C@H](CSCC[C@H]([NH3+])C(=O)[O-])[C@@H](O)[C@H]1O
- H(+) (MNXM1; mnx:PROTON), H, charge 1, SMILES [H+]
- 23S-rRNA-N6-dimethyladenine2085 (MNXM728428; seedM:cpd21944), C12H15N5O10P2*2, charge -2, SMILES [*]OP(=O)([O-])OC[C@H]1O[C@@H](N2C=NC3=C(N(C)C)N=CN=C32)[C@H](O)[C@@H]1OP(=O)([O-])O[*]
- S-adenosyl-L-methionine (MNXM1363767; chebi:59789), C15H23N6O5S, charge 1, SMILES C[S+](CC[C@H]([NH3+])C(=O)[O-])C[C@H]1O[C@@H](N2C=NC3=C2N=CN=C3N)[C@H](O)[C@@H]1O
- adenine2085 in 23S rRNA (MNXM14391; metacycM:23S-rRNA-adenine-2085), C10H11N5O10P2*2, charge -2, SMILES [*]OP(=O)([O-])OC[C@H]1O[C@@H](N2C=NC3=C(N)N=CN=C32)[C@H](O)[C@@H]1OP(=O)([O-])O[*]
EC numbers: 2.1.1.184 (23S rRNA (adenine(2085)-N(6))-dimethyltransferase)

The same reaction in each source database:
- ModelSEED rxn21979 (ermC methylase; 23S rRNA (adenine2085-N6)-dimethyltransferase; ErmC'; ErmC' methyltransferase; RXN-11597.c; S-adenosyl-L-methionine:23S rRNA (adenine2085-N6)-dimethyltransferase; ermC 23S rRNA methyltransferase; rRNA methyltransferase ErmC'; rRNA:m6A methyltransferase ErmC'): 2 S-Adenosyl-L-methionine + 23S-rRNA-adenine-2085 = 2 S-Adenosyl-homocysteine + 2 H+ + 23S-rRNA-N6-dimethyladenine2085
